MNXR161791: Phospholipid: diacylglycerol acyltransferase (18:1(9Z)/20:5(5Z,8Z,11Z,14Z,17Z)/20:5(5Z,8Z,11Z,14Z,17Z))

Reaction: 1,2-Diacyl-sn-glycerol(18:1(9Z)/20:5(5Z,8Z,11Z,14Z,17Z)) (MNXM1091549) + Phosphatidylcholine(18:0/20:5(5Z,8Z,11Z,14Z,17Z)) (MNXM1093759) = 1-18:0-2-lysophosphatidylcholine (MNXM1091651) + Triacylglycerol (18:1(9Z)/20:5(5Z,8Z,11Z,14Z,17Z)/20:5(5Z,8Z,11Z,14Z,17Z)) (MNXM1094218)
Not balanced or not checked.

The same reaction in each source database:
- BiGG PLDAGAT_OLE_EPA_EPA_PC_4_c (Phospholipid: diacylglycerol acyltransferase (18:1(9Z)/20:5(5Z,8Z,11Z,14Z,17Z)/20:5(5Z,8Z,11Z,14Z,17Z))): 1-18:0-2-lysophosphatidylcholine + Triacylglycerol (18:1(9Z)/20:5(5Z,8Z,11Z,14Z,17Z)/20:5(5Z,8Z,11Z,14Z,17Z)) = 1,2-Diacyl-sn-glycerol(18:1(9Z)/20:5(5Z,8Z,11Z,14Z,17Z)) + Phosphatidylcholine(18:0/20:5(5Z,8Z,11Z,14Z,17Z))
